Organism: Homo sapiens
Type: enzyme
EC: 1.14.11.2
Location: Endoplasmic reticulum lumen
General function: Involved in oxidoreductase activity
Specific function: Catalyzes the post-translational formation of 4-hydroxyproline in -Xaa-Pro-Gly- sequences in collagens and other proteins.
Domains: 2OG-FeII_Oxy (PF03171), P4Ha_N (PF08336)

Reactions:
L-proline-[procollagen] + Oxoglutaric acid + Oxygen = trans-4-hydroxy-L-proline-[procollagen] + Succinic acid + CO(2) (experimental data)
reaction R01252 (experimental data)

Pathways:
Arginine and proline metabolism (map00330)

Associated metabolites:
Ascorbic acid; 4-Hydroxyproline; L-Proline (PMID 17139284, 17016423); Oxoglutaric acid; Succinic acid (PMID 17139284, 17016423); Fe2+; Oxygen; Carbon dioxide

Gene Ontology:
Biological process: peptidyl-proline hydroxylation to 4-hydroxy-L-proline
Cellular component: endoplasmic reticulum lumen
Component: membrane-bounded organelle; endoplasmic reticulum; intracellular membrane-bounded organelle; organelle
Function: cation binding; l-ascorbic acid binding; procollagen-proline 4-dioxygenase activity; procollagen-proline dioxygenase activity; oxidoreductase activity; vitamin binding; transition metal ion binding; catalytic activity; iron ion binding; oxidoreductase activity, acting on paired donors, with incorporation or reduction of molecular oxygen; binding; metal ion binding; ion binding; peptidyl-proline dioxygenase activity; oxidoreductase activity, acting on single donors with incorporation of molecular oxygen; oxidoreductase activity, acting on single donors with incorporation of molecular oxygen, incorporation of two atoms of oxygen; oxidoreductase activity, acting on paired donors, with incorporation or reduction of molecular oxygen, 2-oxoglutarate as one donor, and incorporation of one atom each of oxygen into both donors
Molecular function: procollagen-proline 4-dioxygenase activity; L-ascorbic acid binding; oxidoreductase activity, acting on single donors with incorporation of molecular oxygen, incorporation of two atoms of oxygen; iron ion binding; electron carrier activity
Process: oxidation reduction; metabolic process

References:
PMID 15489334, PMID 12975309, PMID 9211872, PMID 11606192

Protein: Prolyl 4-hydroxylase subunit alpha-2 (gene P4HA2, UniProt O15460, HMDBP00302, locus 5q31); also called 4-PH alpha-2, Procollagen-proline,2-oxoglutarate-4-dioxygenase subunit alpha-2